Ligand: GPC1
Organism: Homo sapiens
Protein name: Glypican-1

Receptors in cell-cell communication lists:
- COL18A1 (Collagen alpha-1(XVIII) chain): listed by Cellinker (via LIANA), HPMR (via LIANA); most lists have ligand and receptor the other way round
- APP (Amyloid-beta precursor protein): listed by Cellinker (via LIANA); most lists have ligand and receptor the other way round
- LRRTM4 (Leucine-rich repeat transmembrane neuronal protein 4): listed by ConnectomeDB2025; inferred from the human pair; PMID 23911103
- TNFRSF11B (Tumor necrosis factor receptor superfamily member 11B): listed by Cellinker (via LIANA)